NAV3 (neuron navigator 3)
Signalling relations curated in SPIKE. Organism: Homo sapiens.

Interacts with: APC (Y2H) [PMID 20936779]